Regulator: EXOSC9 (exosome component 9)
Species: Homo sapiens
Database: CollecTRI2
Regulator class: candidate transcription cofactor
Content: signed links from curated resources and from text mining of abstracts (ExTRI2); counts in brackets are statements of an increase or a decrease

Activated targets (1):
- GRHL3 (grainyhead like transcription factor 3): ExTRI2; PMID 22770246

Repressed targets (4):
- SEMA3A (semaphorin 3A): ExTRI2; PMID 34075722
- TP53 (tumor protein p53): ExTRI2; PMID 32527837
- SPP1 (secreted phosphoprotein 1): ExTRI2; PMID 34075722
- TNFRSF11B (TNF receptor superfamily member 11b): ExTRI2; PMID 34075722

Targets with no sign in the literature, given a negative sign by the database's default rules (1):
- APOBEC3G (apolipoprotein B mRNA editing enzyme catalytic subunit 3G): ExTRI2; PMID 32518284
